Target: MCF2L2
Organism: Homo sapiens
Identifier: Q86YR7
Protein name: Probable guanine nucleotide exchange factor MCF2L2

Regulation collected from pathway and interaction resources:
- CREB1 (Cyclic AMP-responsive element-binding protein 1) activates MCF2L2 [SPIKE; PMID 20864035]
- FOXP3 (Forkhead box protein P3) regulates transcription of MCF2L2 [HTRIdb; PMID 20554955]
- Binding partners, no direction known: MEGF10 [HPRD, SPIKE; PMID 12421765, 17145710]

Intercellular roles and location: intracellular, transmembrane